A KEGG ortholog group

## Functional classification
* KEGG Orthology (KO) > Not Included in Pathway or Brite > Unclassified: genetic information processing > Viral proteins

Name of this ortholog: Autographiviridae putative DNA helicase
KEGG ortholog K26861
